Organism: Pseudomonas putida (strain ATCC 700007 / DSM 6899 / JCM 31910 / BCRC 17059 / LMG 24140 / F1)

Sub-pathway: dUMP from dCTP (dUTP route)
Step 1 of 2: dCTP deaminase, gene dcd (Pput_1140), UniProt A5VZJ1, EC 3.5.4.13
  dCTP + H2O + H(+) = dUTP + NH4(+) [RHEA:22680]
  Evidence for the pathway: by sequence model
Step 2 of 2: Deoxyuridine 5'-triphosphate nucleotidohydrolase, gene dut (Pput_5196), UniProt A5WB04, EC 3.6.1.23
  dUTP + H2O = dUMP + diphosphate + H(+) [RHEA:10248]
  Cofactors: Mg(2+)
  Evidence for the pathway: by sequence model

Pathway: dUMP biosynthesis (pyrimidine metabolism) in Pseudomonas putida (strain ATCC 700007 / DSM 6899 / JCM 31910 / BCRC 17059 / LMG 24140 / F1).
